Organism: Homo sapiens

Regulation collected from pathway and interaction resources:
- NEDD1 (Protein NEDD1) activates [this complex] [SIGNOR; PMID 19029337]

Intercellular roles and location: intracellular

Target: TUBGCP2+TUBGCP3+TUBGCP4+TUBGCP5+TUBGCP6
Identifier: complex of Q96CW5_Q96RT7_Q96RT8_Q9BSJ2_Q9UGJ1